Pathway figure: Ingenuity Pathway Analysis of candidate genes downstream of interferon-alpha signaling from dermatomyositis skin analysis
Paper: Investigating genetic drivers of dermatomyositis pathogenesis using meta-analysis. Jihad Aljabban, et al. Heliyon. 2020 Sep;6(9):e04866. PMC7522761, F2
Candidate Homo sapiens genes, from OCR of the figure and alias matching: IFNL1, IRF7, IRF3, IRF5, STAT2, IRF1, STAT3, IRF9, STAT1, MYC, APOL6, OAS2, ISG15, CXCL10, RSAD2, ACO1

Caption: Ingenuity Pathway Analysis of candidate genes downstream of interferon-alpha signaling from dermatomyositis skin analysis. Genes are implicated in several disease potential disease processes including inflammation, tumorigenesis, antigen presentation, and metabolism. Legend illustrates relationship between genes.
